Benzethidine (INN)
KEGG drug D12685

Properties
Formula: C23H29NO3
Exact mass: 367.2147
Mol weight: 367.48

Efficacy
Analgesic (narcotic), Opioid receptor agonist

Targets
OPRM1

Pathways of the targets
Neuroactive ligand-receptor interaction (hsa04080)
Morphine addiction (hsa05032)

Class
Neuropsychiatric agent
DG01564  Opioid receptor agonist
DG01563  mu-Opioid receptor agonist
Analgesic
DG01984  Opioid analgesics

Classification
Drug groups > Neuropsychiatric agent > DG01564  Opioid receptor agonist > DG01563  mu-Opioid receptor agonist
Drug groups > Analgesic > DG01984  Opioid analgesics
Target-based classification of drugs > G Protein-coupled receptors > Rhodopsin family > Opioid > OPRM1
Narcotics and psychotropics in Japan [br08308.html] > Narcotics by Control Act Article 2 Table 1 (76 substances)

Comment
Phenylpiperidine derivative

Cross-references
CAS: 3691-78-9
PubChem: 497621098
